Curated chemical-gene interactions, Comparative Toxicogenomics Database
Organism: Rattus norvegicus

The compound results in increased expression of mRNA:
- Mir182, Mir96 (PMID 24114799)

Effects on cell and tissue processes:
- the compound results in increased cell death, in Blood, Lymphocytes (PMID 17211896)

Compound: AG-012986 (MeSH C512484)
